Organism: Sodalis glossinidius (strain morsitans)

Member: Cyclic pyranopterin monophosphate synthase, gene moaC (SG0909), UniProt Q2NUJ1, EC 4.6.1.17
  (8S)-3',8-cyclo-7,8-dihydroguanosine 5'-triphosphate = cyclic pyranopterin phosphate + diphosphate [RHEA:49580]
  Function: Catalyzes the conversion of (8S)-3',8-cyclo-7,8-dihydroguanosine 5'-triphosphate to cyclic pyranopterin monophosphate (cPMP).
  Evidence for the pathway: by sequence model

Pathway: molybdopterin biosynthesis (cofactor biosynthesis) in Sodalis glossinidius (strain morsitans).
